# 1,5-anhydro-D-fructose reductase
EC 1.1.1.263
Class: Oxidoreductases > Acting on the CH-OH group of donors > With NAD+ or NADP+ as acceptor
Systematic name: 1,5-anhydro-D-glucitol:NADP+ oxidoreductase

## Reaction
* 1,5-anhydro-D-glucitol + NADP+ = 1,5-anhydro-D-fructose + NADPH + H+

## Reactions in KEGG
* 1,5-Anhydro-D-glucitol + NADP+ <=> 1,5-Anhydro-D-fructose + NADPH + H+ (R05682)

## Substrates
* 1,5-anhydro-D-glucitol; NADP+

## Products
* 1,5-anhydro-D-fructose; NADPH; H+

## Comment
* Also reduces pyridine-3-aldehyde and 2,3-butanedione. Acetaldehyde, 2-dehydroglucose (glucosone) and glucuronate are poor substrates, but there is no detectable action on glucose, mannose and fructose.

## Orthologs
* 1,5-anhydro-D-fructose reductase (AKR1E2, AKR1CL2, K13981): human AKR1E2

## History
* EC 1.1.1.263 created 2000

## References
* Sakuma M et al. Purification and some properties of a hepatic NADPH-dependent reductase that specifically acts on 1,5-anhydro-D-fructose. J Biochem 123:189-93 (1998) PMID:9504428
